Regulated entity: NDUFA1
Type: protein
Organism: Homo sapiens
Identifier: O15239
Protein name: NADH dehydrogenase [ubiquinone] 1 alpha subcomplex subunit 1

Curated causal relations that act on it:
- TFEB (Transcription factor EB) increases the expression of NDUFA1 by transcriptional regulation (indirect).
  Evidence (PMID 33176151): Genes responsive to high, sustained levels of nuclear TFEB induced by Torin treatment included CTSF, NPC2, BLOC1S3, and BLOC1S2, which function in lysosomal degradation, transport, and biogenesis; NDUFS4, NDUFA13, NDUFA8, NDUFA1, NDUFB10, and NDUFAF2, subunits of mitochondrial NADH dehydrogenase; PPARG and PPARGC1A, a nuclear receptor and co-factor regulating lipid metabolism; and BHLHE40 and BHLHE41, two transcriptional repressors (Figures 4B and 4D; Table S4).